A pathway in Homo sapiens.

How the pathway is wired (the order is not curated; it follows the arrows of the diagram):
1. GGT1 leads to [Leukotriene] (dashed line)
2. Dipeptidase (DPEP1) leads to [Leukotriene] (dashed line)
3. Glutathione is converted to L-gamma-glutamyl amino acid (also taking part, side not shown in the drawing: Amino acid; catalysed by GGT1; linked disease: Glutathionuria; Rhea 23905; PMID 16618936)
4. Glutathione is converted to Cysteinylglycine + Glutamate (Rhea 28808; PMID 8099811)
5. L-gamma-glutamyl amino acid is converted to 5-Oxoproline + Amino acid (catalysed by GGCT; Rhea 20506; PMID 18515354)
6. 5-Oxoproline + ATP is converted to Glutamate + ADP (catalysed by 5-Oxoprolinase (OPLAH); linked disease: Oxoprolinuria; Rhea 10349; PMID 5289242)
7. Glutamate + Cysteine + ATP is converted to Gamma-glutamylcysteine + ADP (catalysed by GCLC; linked disease: Gamma-glutamylcysteine synthetase deficiency; Rhea 13286)
8. Gamma-glutamylcysteine + Glycine + ATP is converted to Glutathione + ADP (catalysed by GSS; linked disease: Glutathione synthetase deficiency; Rhea 13558; PMID 8810901)
9. Cysteinylglycine is converted to Cysteine + Glycine (catalysed by Dipeptidase (DPEP1); linked disease: Cysteinylglycinase deficiency; Rhea 60521)

Members (6): GGT1, GSS, OPLAH, GGCT, GCLC, DPEP1

Compounds: Glutamate (CHEBI:14321), Glycine (CHEBI:15428), L-gamma-glutamyl amino acid (CHEBI:15857), ATP (CHEBI:15422), ADP (CHEBI:16761), Amino acid (CHEBI:33704), Cysteine (CHEBI:15356), Glutathione (CHEBI:16856), 5-Oxoproline (CHEBI:16010), Gamma-glutamylcysteine (CHEBI:17515), Cysteinylglycine (CHEBI:4047)

Pathway name: Gamma-glutamyl cycle for the biosynthesis and degradation of glutathione
Homo sapiens pathway, WikiPathways WP4518
Classified as: autosomal recessive disease; glutathione metabolic pathway; glutathione biosynthetic pathway; disease pathway; metabolic acidosis; amino acid metabolic pathway; gamma-glutamyl transpeptidase deficiency; hemolytic anemia; glutathionuria disease pathway

This pathway shows diseases related to the biosynthesis and degradation of glutathione. Diseases resulting from an enzyme deficiency are highlighted in pink. The four genetic defects, causing the diseases, are all inherited as autosomal recessive traits. All patients with gamma-glutamylcysteine synthetase deficiency are diagnosed with hemolytic anemia. Glutathione synthetase deficiency is classified in mild, moderate and severe. Patient diagnosed with mild glutathione synthetase deficiency suffer from hemolytic anemia only, while patient with the moderate and severe form show neurological symptoms, metabolic acidosis and bacterial infections as well. This pathway was inspired by Chapter 42 of the book of Blau (ISBN 3642403360 (978-3642403361)).

Linked pathways: Leukotriene
Diagram labels: Legend; Disease; Conversion; Metabolite; Catalysis; Protein; Connection to disease; Pathway
References:
- Meister A (1974) The gamma-glutamyl cycle. Diseases associated with specific enzymedeficiencies. Ann Intern Med. PMID 4152527
- Oakley AJ et al. (2008) The identification and structural characterization of C7orf24 as gamma-glutamyl cyclotransferase. An essential enzyme in the gamma-glutamyl cycle. J Biol Chem. PMID 18515354
- Njålsson R et al. (2005) Genotype, enzyme activity, glutathione level, and clinical phenotype in patients with glutathione synthetase deficiency. Hum Genet. PMID 15717202
- Blau et al. (2014) Physician's Guidee to the Diagnosis, Treatment, and Follow-Up of Inherited Metabolic Diseases' ISBN 978-3-64240337-8. PMID 9783642403361
- Beutler E et al. (1990) Gamma-glutamylcysteine synthetase deficiency and hemolytic anemia. Blood. PMID 2294991
- Hanigan MH et al. (1993) Extracellular glutathione is a source of cysteine for cells that express gamma-glutamyl transpeptidase. Biochemistry. PMID 8099811
- Van der Werf P et al. (1971) Enzymatic conversion of 5-oxo-L-proline (L-pyrrolidone carboxylate) to L-glutamate coupled with cleavage of adenosine triphosphate to adenosine diphosphate, a reaction in the -glutamyl cycle. Proc Natl Acad Sci U S A. PMID 5289242
- Darin N et al. (2018) γ-glutamyl transpeptidase deficiency caused by a large homozygous intragenic deletion in GGT1. Eur J Hum Genet. PMID 29483667
- Schulman JD et al. (1975) Glutathionuria: inborn error of metabolism due to tissue deficiency of gamma-glutamyl transpeptidase. Biochem Biophys Res Commun. PMID 238530
- Manning NJ et al. (1994) Prenatal diagnosis of glutathione synthase deficiency. Prenat Diagn. PMID 7937585
- Ristoff E et al. (2001) Long-term clinical outcome in patients with glutathione synthetase deficiency. J Pediatr. PMID 11445798
- Hara T et al. (1996) A pseudo-michaelis quaternary complex in the reverse reaction of a ligase: structure of Escherichia coli B glutathione synthetase complexed with ADP, glutathione, and sulfate at 2.0 A resolution. Biochemistry. PMID 8810901
- Henderson MJ et al. (1993) 5-Oxoprolinuria associated with 5-oxoprolinase deficiency; further evidence that this is a benign disorder. J Inherit Metab Dis. PMID 8127060
- Larsson A et al. (1981) 5-oxoprolinuria due to hereditary 5-oxoprolinase deficiency in two brothers--a new inborn error of the gamma-glutamyl cycle. Acta Paediatr Scand. PMID 6113726
- Okada T et al. (2006) Crystal structures of gamma-glutamyltranspeptidase from Escherichia coli, a key enzyme in glutathione metabolism, and its reaction intermediate. Proc Natl Acad Sci U S A. PMID 16618936
- Beutler E et al. (1999) The molecular basis of a case of gamma-glutamylcysteine synthetase deficiency. Blood. PMID 10515893
- Wellner VP et al. (1974) Glutathione synthetase deficiency, an inborn error of metabolism involving the gamma-glutamyl cycle in patients with 5-oxoprolinuria (pyroglutamic aciduria). Proc Natl Acad Sci U S A. PMID 4152248